Characterised fungal biosynthetic genes: herqueinone (FunBGCs)

Organism: Penicillium herquei NRRL 1040

Genes, in cluster order
- phnA (AMP46751.1): polyketide synthase PhnA

References: PMID 26978228